CHD7
Organism: Homo sapiens

Complexes listed under this subunit:
1. SETDB1/NLK/CHD7: SETDB1, CHD7, NLK [SIGNOR]